# Gpr37l1
Organism: Mus musculus
Protein name: G protein-coupled receptor 37-like 1

Ligands in cell-cell communication lists:
- Psap (Prosaposin): listed by Baccin 2020, CellChatDB v2, CellTalkDB, ConnectomeDB2025, LIANA mouse consensus, NicheNet v1, OmniPath ligrecextra, Skelly 2018; PSAP signalling; secreted signaling; inferred from the human pair; stimulation; secreted ligand; curators' verdict: not expressed; PMID 23690594, 25130661
- Mtch1 (Mitochondrial carrier homolog 1): listed by Cain 2020, Ding 2016